Endocytotic lysosomal uptake
Key event 1539, AOP-Wiki

Level of organisation: Molecular
Cell type: eukaryotic cell
Component: process endocytosis (GO:0006897), object lysosomal membrane (GO:0005765), action increased
Downstream events: Disruption, Lysosome
Taxa (evidence): human, rat, mouse
Life stages: All life stages
Sex: Unspecific

Part of:
- Endocytic lysosomal uptake leading to liver fibrosis (AOP 144, as molecular initiating event)
- Endocytotic lysosomal uptake leads to intestinal barrier disruption (AOP 530, as molecular initiating event)

How it works:
Endocytosis was discovered by the Belgian Nobel laureate Christian De Duve in 1963.
Endocytosis is a form of active transport in which molecules are transported into the cell by engulfing them in an energy-using process. In endocytosis, the material to be internalized is surrounded by an area of plasma membrane, which then buds off inside the cell to form a vesicle containing the ingested material. The ingestion of large particles (generally >250 nm in diameter) is termed phagocytosis (cell eating); phagocytosis is actin-dependent and restricted to professional phagocytes. The non-specific receptor-independent process to internalize fluids and solutes is called pinocytosis (cell drinking; via small vesicles of about 100 nm in diameter) and found in all cells (Cooper, 2000; Alberts et al., 2002; Oh and Park, 2014).
Receptor-mediated endocytosis can be clathrin-, and caveolin-dependent; these proteins mediate the invagination of the cell membrane.
The clathrin-mediated endocytotic pathway produces small (approx. 100 nm in diameter) vesicles coated with the cytosolic protein clathrin, forming clathrin-coated pits in the plasma membrane.
Caveolae-mediated endocytosis produces small (approximately. 50 nm in diameter) caveolae, flask-shape pits in the membrane coated with the protein caveolin, derived from lipid rafts (rigid membrane microdomains enriched with phospholipids, sphingolipids, and cholesterol). Clathrin- and caveolae-independent endocytosis is further sub-classified as Arf6- dependent, flotillin-dependent, Cdc42-dependent and RhoA-dependent endocytosis (Cleal et al., 2013; Villamil Giraldo et al., 2014; Iversen et al., 2011; Sahay et al., 2010; Kirkham and Parton, 2005; Mailaender and Landfester, 2009).
Vesicles rapidly lose their coats and fuse to form larger compartments, known as endosomes.
Early endosomes are the first compartment of the endocytic pathway and receive most types of vesicles coming from the cell surface. Endocytosed material is transferred to late endosomes and further to lysosomes, vacuoles of 1-2 µm in diameter containing hydrolytic enzymes in an acid milieu. Their main task is the degradation of ingested material (Villamil Giraldo et al., 2014).
Substances that are taken up selectively into lysosomes are called lysosomotropic agents (De Duve et al., 1974). These agents tend to have both lipophilic or amphiphilic compounds with basic moieties and accumulate in the acidic intracellular compartment, where they become protonated, therefore cannot diffuse back into the cytosol and accumulate within lysosomes, a phenomenon called "acid trapping" (Villamil Giraldo et al., 2014).
Although structurally and pharmacologically diverse, lysosomotropic compounds share certain
physicochemical properties, namely a ClogP > 2 (partition coefficient of the neutral species of a compound between octanol and water) and a basic pKa (the negative base-10 logarithm of the acid dissociation constant of a solution; the lower the pKa value, the stronger the acid) between 6.5 and 11 (Nadanaciva et al., 2010; Lu et al., 2017).

How it is measured or detected:
- Lysosomal Trapping assay: A fluorescent dye, LysoTracker Red DND-99, which accumulates in lysosomes, is used for detecting lysosomotropism. There is a gradual decrease in the LysoTracker staining with increasing concentrations of lysosomotropic compounds. This assay is commercially available (Nadanaciva et al., 2011).
- The most widespread method for studying intracellular trafficking involves attaching different fluorescent probes to the protein and nanomaterial that allows analyzing distribution of colour or fluorescence resonance energy transfer (FRET) throughout the cell compartments. The advantage of such approach is that it allows using live cell imaging by confocal microscopy (Sahay et al., 2010).
- Cells can be transfected with constructs containing proteins that reside in specific endocytosis vesicles or intracellular organelles, which are fused with fluorescent proteins, such as the Green Fluorescent Protein (GFP) (Sahay et al., 2010).
- Apart from confocal microscopy, the electron microscopy is also highly useful as it allows visualizing nanomaterials coupled with electron dense labels in different vesicular structures under very high resolution. Atomic Force Microscopy (AFM) has also been used recently to demonstrate the interactions of nanomaterials with the cell membrane (Sahay et al., 2010).
- Exclusion of specific endocytosis mechanisms is a distinct and powerful technique to elucidate endocytosis. This can be achieved, for example, using various pharmacologic inhibitors of endocytosis that include chemical or biological agents or cell mutants (Sahay et al., 2010).
- Co-localization studies of nanomaterials with specific endocytosis markers and structures “pulse-chase” design: proteins, such as transferrin or cholera toxin B (CTB), with known trafficking pathways are exposed to cells simultaneously or before the nanomaterial (“pulse”) and their inclusion or exclusion from the same vesicles is detected at different time points (“chase”) (Sahay et al., 2010).
- Another way of studying co-localization is immunocytochemistry applied to fixed cells. This method allows employing specific antibodies to different proteins present along the endocytic vesicles and organelles (Sahay et al., 2010).
- Transmission electron microscopy (TEM) is an appropriate technique to use for visualizing NPs inside cells, since light microscopy fails to resolve them at a single particle level. TEM is a microscopy technique in which a beam of electrons is transmitted through a specimen to form an image (Brandenberger et al., 2010; Villamil Giraldo et al., 2016).
- Fluorescence Correlation Spectroscopy is a correlation analysis of fluctuation of the fluorescence intensity (Villamil Giraldo et al., 2016).
- Evaluation of NP cellular uptake by confocal laser scanning microscopy (CLSM). CLSM combines high-resolution optical imaging with depth selectivity which allows optical sectioning. The CLSM works by passing a laser beam through a light source aperture which is focused by an objective lens into a small area on the surface of the sample and an image is built up pixel-by-pixel by collecting the emitted photons from the fluorophores in the sample (Harush-Frenkel et al., 2006; Zhang and Monteiro-Riviere, 2009).
- Fluorescence-activated cell sorter (FACS) analysis of NP cellular uptake. FACS is a specialized type of flow cytometry. It provides a method for sorting a heterogeneous mixture of biological based upon the specific light scattering and fluorescent characteristics of each cell (Harush-Frenkel et al., 2006; Zhang and Monteiro-Riviere, 2009).
- Quantitative cellular uptake of AuNPs was performed by inductively coupled plasma mass spectrometry (ICPMS), a type of mass spectrometry capable of detecting metals and several non-metals at very low concentrations. This is achieved by ionizing the sample with inductively coupled plasma and then using a mass spectrometer to separate and quantify those ions (Ng et al., 2015).
- We describe a single-step density gradient subcellular fractionation method combined with fluorescent detection analysis that provides a new tool for characterisation of endocytic traffic of polymer therapeutics for an understanding of intracellular trafficking pathways (Manunta et al., 2007).

Taxonomic applicability:
Endocytosis is an universal internalization route in eukaryotes (Dergai et al., 2016). In most animal cells, clathrin-coated pits and vesicles provide an efficient pathway for taking up specific macromolecules from the extracellular fluid (Cooper, 2000) and it is also a mechanism for uptaking extracellular molecules in plant cells (Fan et al., 2015).
The experimental studies have been done on mice in vivo, primary human and rat cells, and human and animal (rat, mouse)-derived cell lines (Harusch Fraenkel et al., 2007; Ng et al., 2015; Nadanaciva et al., 2011; Lu et al., 2017; Xie et al., 2007; Verma and Stellacci, 2010; Zhang and Monteiro-Riviere, 2009).

References:
- Alberts B, Johnson A, Lewis J, et al. Molecular Biology of the Cell. 4th edition New York: Garland Science; (2002).
- Ashoor R, Yafawi R, Jessen B, Lu S. The Contribution of Lysosomotropism to Autophagy Perturbation. (2013) PLoS ONE 8(11): e82481
- Brandenberger C, Clift MJ, Vanhecke D, Mühlfeld C, Stone V, Gehr P, Rothen-Rutishauser B. Intracellular imaging of nanoparticles: is it an elemental mistake to believe what you see? Part Fibre Toxicol. (2010) 7:15.
- Brandenberger C, Mühlfeld C, Ali Z, Lenz AG, Otmar Schmid, Parak WJ, Gehr P, Rothen-Rutishauser B. Quantitative evaluation of cellular uptake and trafficking of plain and polyethylene glycol-coated gold nanoparticles, Small. (2010) 6(15): 1669–1678.
- Chakraborty A, Jana NR. Clathrin to Lipid Raft-Endocytosis via Controlled Surface Chemistry and Efficient Perinuclear Targeting of Nanoparticle, J. Phys. Chem. Lett. (2015) 6(18): 3688-3697
- Cleal K, He L, Watson PD, Jones AT. Endocytosis, intracellular traffic and fate of cell penetrating peptide based conjugates and nanoparticles, Curr Pharm Des. (2013)19(16):2878-94.
- Cooper GM. The Cell: A Molecular Approach. 2nd edition. Sunderland (MA): Sinauer Associates; (2000).
- De Duve Ch, De Barsy T, Poole B, Trouet A, Tulkens P, van Hoof F. Lysosomotropic agents, Biochemical Pharmacology, (1974) Volume 23, 18: 2495-2510.
- Dergai M, Iershov A, Novokhatska O, Pankivskyi S, Rynditch A. Evolutionary Changes on the Way to Clathrin-Mediated Endocytosis in Animals, Genome Biol Evol. (2016) 8(3):588-606.
- Doherty GJ, McMahon HT. Mechanisms of endocytosis, Annu Rev Biochem. (2009) 78:857-902.
- Fan L, Li R, Pan J3, Ding Z4, Lin J. Endocytosis and its regulation in plants, Trends Plant Sci. (2015) 20(6):388-97.
- Dykman LA, Khlebtsov NG. Uptake of engineered gold nanoparticles into mammalian cells. Chem Rev. (2014) 114(2):1258-88.
- Gilleron J, Querbes W, Zeigerer A, Borodovsky A, Marsico G, Schubert U, Manygoats K, Seifert S, Andree C, Stöter M, Epstein-Barash H, Zhang L, Koteliansky V, Fitzgerald K, Fava E, Bickle M, Kalaidzidis Y, Akinc A, Maier M, Zerial M. Image-based analysis of lipid nanoparticle-mediated siRNA delivery, intracellular trafficking and endosomal escape, Nat Biotechnol. (2013) 31(7):638-46.
- Harush-Frenkel O, Debotton N, Benita S, Altschuler Y. Targeting of nanoparticles to the clathrin-mediated endocytic pathway, Biochem Biophys Res Commun. (2007) 353(1):26-32.
- Iversen TG, Skotland T, Sandvig K. Endocytosis and intracellular transport of nanoparticles: Present knowledge and need for future studies, Nanotoday, (2011) Volume 6, 2: 176-185.
- Jin CY, Zhu BS, Wang XF, Lu QH. Cytotoxicity of Titanium Dioxide Nanoparticles in Mouse Fibroblast Cells, Chem Res Toxicol. (2008) 21(9):1871-7.
- Kirkham M, Parton RG. Clathrin-independent endocytosis: new insights into caveolae and non-caveolar lipid raft carriers, Biochim Biophys Acta. (2005) 1746(3):349-63.
- Lu F, Wu SH, Hung Y, Mou CY. Size effect on cell uptake in well-suspended, uniform mesoporous silica nanoparticles, Small. (2009) 5(12):1408-13.
- Lu S, Sung T, Lin N, Abraham RT, Jessen BA. Lysosomal adaptation: How cells respond to lysosomotropic compounds. (2017) PLoS ONE 12(3): e0173771.
- Mailänder V, Landfester K. Interaction of nanoparticles with cells, Biomacromolecules. (2009) 10(9):2379-400.
- Manunta M, Izzo L, Duncan R, Jones AT. Establishment of subcellular fractionation techniques to monitor the intracellular fate of polymer therapeutics II. Identification of endosomal and lysosomal compartments in HepG2 cells combining single-step subcellular fractionation with fluorescent imaging. J Drug Target. (2007) 15(1):37-50.
- Nadanaciva S, Lu S, Gebhard DF, Jessen BA, Pennie WD, Will Y. A high content screening assay for identifying lysosomotropic compounds, Toxicol In Vitro. (2011) 25(3):715-23.
- Ng CT, Tang FM, Li JJ, Ong C, Yung LL, Bay BH. Clathrin-mediated endocytosis of gold nanoparticles in vitro, Anat Rec (Hoboken). (2015) 298(2):418-27.
- Oh N, Park JH. Endocytosis and exocytosis of nanoparticles in mammalian cells, Int J Nanomedicine. (2014) 9 Suppl 1:51-63.
- Ouedraogo G, Morliere P, Maziere C, Maziere JC, Santus R. Alteration of the Endocytotic Pathway by Photosensitization with Fluoroquinolones, Photochemistry and Photobiology, (2000) 72(4): 458–463.
- Rejman J, Bragonzi A,Conese M. Role of Clathrin- and Caveolae-Mediated Endocytosis in Gene Transfer Mediated by Lipo- and Polyplexes Mol. Ther. (2005) (12): 468– 474.
- Sahay G, Alakhova DY, Kabanov AV. Endocytosis of Nanomedicines, J Control Release. (2010) 145(3):182-95.
- Saw WS, Ujihara M, Chong WY, Voon SH, Imae T, Kiew L V, Lee HB, Sim KS, Chung LY. Size-dependent effect of cystine/citric acid-capped confeito-like gold nanoparticles on cellular uptake and photothermal cancer therapy, Colloids Surf B Biointerfaces. (2017) 161: 365–374.
- Schütz I, Lopez-Hernandez T, Gao Q, Puchkov D, Jabs S, Nordmeyer D, Schmudde M, Rühl E, Graf CM, Haucke V. Lysosomal Dysfunction Caused by Cellular Accumulation of Silica Nanoparticles, J Biol Chem. (2016) 291(27):14170-84
- van Nierop K, Muller FJ, Stap J, Van Noorden CJ, van Eijk M, de Groot C. Lysosomal destabilization contributes to apoptosis of germinal center B-lymphocytes, J Histochem Cytochem. (2006) 54(12):1425-35.
- Verma A, Stellacci F. Effect of Surface Properties on Nanoparticle–Cell Interactions, Small. (2010) 6(1):12-21.
- Villamil Giraldo AM, Appelqvist H, Ederth T, Öllinger K. Lysosomotropic agents: impact on lysosomal membrane permeabilization and cell death, Biochem Soc Trans. (2014) 42(5):1460-4.
- Villamil Giraldo AM, Fyrner T, Wennmalm S, Parikh AN, Öllinger K, Ederth T. Spontaneous Vesiculation and pH-Induced Disassembly of a Lysosomotropic Detergent: Impacts on Lysosomotropism and Lysosomal Delivery, Langmuir (2016) 32: 13566−13575.
- Xie J, Xu Ch, Kohler N, Hou Y, Sun S. Controlled PEGylation of Monodisperse Fe3O4 Nanoparticles for Reduced Non-Specific Uptake by Macrophage Cells, Adv. Mater. (2007) 19: 3163–3166.
- Yang L, Shang L, Nienhaus GU. Mechanistic aspects of fluorescent gold nanocluster internalization by live HeLa cells, Nanoscale. (2013) 5(4):1537-43.
- Yang ND, Tan SH, Ng S1, Shi Y, Zhou J, Tan KS, Wong WS, Shen HM. Artesunate induces cell death in human cancer cells via enhancing lysosomal function and lysosomal degradation of ferritin, J Biol Chem. (2014) 289(48):33425-41.
- Yu Z, Li W, Brunk UT. 3-Aminopropanal is a lysosomotropic aldehyde that causes oxidative stress and apoptosis by rupturing lysosomes, APMIS. 82003) 111(6):643-52.
- Zhang LW, Monteiro-Riviere NA. Mechanisms of quantum dot nanoparticle cellular uptake, Toxicol Sci. (2009) 110(1):138-55.
- Zhang S, Gao H, Bao G. Physical Principles of Nanoparticle Cellular Endocytosis, ACS Nano. (2015) 9(9):8655-71.